NSD2 (Wolf-Hirschhorn syndrome candidate 1)
Signalling relations curated in SPIKE. Organism: Homo sapiens.

Upstream: ATM regulates (effect not stated) NSD2 by phosphorylation [Matsuoka 2007, PMID 17525332]
Interacts with: AR [PMID 19481544]